Pathway figure: Impaired JAK-STAT pathway signaling in leukocytes of the frail elderly
Paper: Impaired JAK-STAT pathway signaling in leukocytes of the frail elderly. Leonard Daniël Samson, et al. Immun Ageing. 2022;19:5. PMC8762193, F1
Possible Homo sapiens genes, matched automatically to the figure's text: STAT1, STAT3, IFNG, CD4

Caption: Study and experimental design. CMV-seronegative participants were selected from the Doetinchem cohort study. PBMCs were thawed and stimulated with the indicated cytokines or were left unstimulated (baseline). Intranuclear immunofluorescence staining was performed to quantify phosphorylation of STAT1, 3, and 5 proteins, in combination with surface staining for lineage-specific markers to distinguish between B cells, monocytes, and T cells (CD8+ and CD4+)
